EVA1A: pathway-derived functional interactions
Reactome functional interaction network. Organism: Homo sapiens.

- EVA1A acts on and is acted on by [activation, catalysis, same complex, shared input] FAM20C.
- EVA1A is acted on by [activation] FAM20A.